Increased, Thyroid-stimulating hormone (TSH)
Key event 1023, AOP-Wiki

Level of organisation: Tissue
Organ: serum
Component: object Thyroid stimulating hormone (CHEBI:81567), action increased
Upstream events: Thyroxine (T4) in serum, Decreased; Decreased, Triiodothyronine (T3) in tissues
Downstream events: Increase, Hypertrophy and proliferation (follicular cell); Increased, Thyroxine (T4) in serum
Taxa (evidence): African clawed frog, Rattus sp., mouse

Part of:
- Inhibition of iodide pump activity leading to follicular cell adenomas and carcinomas (in rat and mouse) (AOP 110, as key event)
- Inhibition of thyroid peroxidase leading to follicular cell adenomas and carcinomas (in rat and mouse) (AOP 119, as key event)
- Enhanced hepatic clearance of thyroid hormones leading to thyroid follicular cell adenomas and carcinomas in the rat and mouse (AOP 162, as key event)
- Type II iodothyronine deiodinase (DIO2) inhibition leading to altered amphibian metamorphosis (AOP 190, as key event)